Pathway: phospholipid metabolism
Organism: Prochlorococcus marinus (strain AS9601)

Class: Lipid metabolism

Member: Glycerol-3-phosphate acyltransferase, gene plsY (A9601_15271), UniProt A2BSP9, EC 2.3.1.275
  an acyl phosphate + sn-glycerol 3-phosphate = a 1-acyl-sn-glycero-3-phosphate + phosphate [RHEA:34075]
  Location: Cell inner membrane; Multi-pass membrane protein
  Function: Catalyzes the transfer of an acyl group from acyl-phosphate (acyl-PO(4)) to glycerol-3-phosphate (G3P) to form lysophosphatidic acid (LPA). This enzyme utilizes acyl-phosphate as fatty acyl donor, but not acyl-CoA or acyl-ACP.
  Evidence for the pathway: by sequence model
